Wybutosine-tRNA(Phe) biosynthesis in Arabidopsis thaliana (Mouse-ear cress)

Class: tRNA modification

Member: tRNA wybutosine-synthesizing protein 2/3/4, gene At4g04670, UniProt Q8W4K1, EC 2.1.1.282, 2.5.1.114
  4-demethyl-7-[(3S)-3-amino-3-carboxypropyl]wyosine(37) in tRNA(Phe) + S-adenosyl-L-methionine = 7-[(3S)-3-amino-3-carboxypropyl]wyosine(37) in tRNA(Phe) + S-adenosyl-L-homocysteine + H(+) [RHEA:36635]
  4-demethylwyosine(37) in tRNA(Phe) + S-adenosyl-L-methionine = 4-demethyl-7-[(3S)-3-amino-3-carboxypropyl]wyosine(37) in tRNA(Phe) + S-methyl-5'-thioadenosine + H(+) [RHEA:36355]
  Function: S-adenosyl-L-methionine-dependent transferase that acts as a component of the wybutosine biosynthesis pathway. Wybutosine is a hyper modified guanosine with a tricyclic base found at the 3'-position adjacent to the anticodon of eukaryotic phenylalanine tRNA (By similarity).
Member: S-adenosyl-L-methionine-dependent tRNA 4-demethylwyosine synthase, gene TYW1 (At1g75200), UniProt Q8RXN5, EC 4.1.3.44
  N(1)-methylguanosine(37) in tRNA(Phe) + pyruvate + S-adenosyl-L-methionine = 4-demethylwyosine(37) in tRNA(Phe) + 5'-deoxyadenosine + L-methionine + CO2 + H2O [RHEA:36347]
  Cofactors: [4Fe-4S] cluster
